Pathway figure: CYP2J2 and Its Metabolites EETs Attenuate Insulin Resistance via Regulating Macrophage Polarization in Adipose Tissue
Paper: CYP2J2 and Its Metabolites EETs Attenuate Insulin Resistance via Regulating Macrophage Polarization in Adipose Tissue. Meiyan Dai, et al. Sci Rep. 2017;7:46743. PMC5404269, F8
Possible Homo sapiens genes, matched automatically to the figure's text: CYP2J2, JUN, ARG1

Caption: HFD/FFA induced the expression of cAMP-EPAC and the downstream MAPK and NF-κB signaling pathways, which towards the adipose tissue macrophages to M1 pro-inflammatory phenotype and contributed to the systemic inflammation and insulin resistance. Exogenous and endogenous EETs inhibited macrophages accumulation and shifted the macrophages phenotype from M1 to M2 via preventing the expression of EPAC in the metabolic environment, which substantially attenuated adipose tissue and systemic inflammation and insulin resistance. (This figure was drawn by author Meiyan Dai using software of Pathway Builder Tool 2.0).
